Candidate Homo sapiens genes, from OCR of the figure and alias matching: OR2B2, POU4F1, AGTR2, ATP2B2, SCN7A, PLG, UPK1A, HSD11B1, GPR45, CPB1, PAX2, TACR3, CXCL11, CEACAM8, CCL15, ZNF208, PLA2R1, PSG1, IL1RN, XCL1, SAMSN1, TBXA2R, FCGR2B, IL18RAP, CXCL10, CCL27, GNB3, CXCL5
Candidate Mus musculus genes, from OCR of the figure and alias matching: Or2b2, Pou4f1, Agtr2, Atp2b2, Scn7a, Plg, Upk1a, Hsd11b1, Gpr45, Cpb1, Pax2, Tacr3, Cxcl11, Pla2r1, Il1rn, Xcl1, Samsn1, Tbxa2r, Fcgr2b, Il18rap, Cxcl10, Gnb3, Cxcl5

Caption: CXCL5-centered gene network upregulated in astrocytes in response to Meth exposure. Shades of red represent the level of upregulation of each gene, where light red is less upregulated and darker red is more upregulated. Genes that are connected by a green line are in the same pathway, whereas orange lines connect genes that are colocalized, yellow lines mean coexpression, gray lines mean genetic interactions, blue lines mean shared protein domains, and red lines mean physical interactions
Paper: Astrocyte-specific overexpressed gene signatures in response to methamphetamine exposure in vitro. Nikki Bortell, et al. J Neuroinflammation. 2017;14:49. PMC5345234, F4
Pathway figure: CXCL5-centered gene network upregulated in astrocytes in response to Meth exposure
